Ortholog: leucine-rich repeat-containing protein 36
KEGG ortholog K16594
Symbol: LRRC36

Functional classification:
* KEGG Orthology (KO) > Brite Hierarchies > Protein families: genetic information processing > Chromosome and associated proteins
* Chromosome and associated proteins > Eukaryotic type > Centrosome formation proteins > Pericentriolar materials (PCM) > Other PCM proteins

Genes in model organisms:
* Homo sapiens (human): LRRC36
* Mus musculus (house mouse): Lrrc36
* Rattus norvegicus (rat): Lrrc36

References:
* Stowe TR et al. The centriolar satellite proteins Cep72 and Cep290 interact and are required for recruitment of BBS proteins to the cilium. Mol Biol Cell 23:3322-35 (2012) doi:10.1091/mbc.E12-02-0134
